3-phosphoinositide-dependent protein kinase 1 (PDPK1, UniProt O15530)

Organism: Homo sapiens
EC: 2.7.11.1

Reactions catalysed
PIP3(16:0/16:0) + RAC-alpha serine/threonine-protein kinase => PIP3(16:0/16:0) + RAC-alpha serine/threonine-protein kinase + Phosphate
RAC-alpha serine/threonine-protein kinase => RAC-alpha serine/threonine-protein kinase with phosphorylation 

Reactions it takes part in
PIP3(16:0/16:0) + 3-phosphoinositide-dependent protein kinase 1 => 3-phosphoinositide-dependent protein kinase 1 + PIP3(16:0/16:0)
PIP3(16:0/16:0) + 3-phosphoinositide-dependent protein kinase 1 => [PIP3(16:0/16:0):3-phosphoinositide-dependent protein kinase 1]
PIP3 => 3-phosphoinositide-dependent protein kinase 1
3-phosphoinositide-dependent protein kinase 1 + p + RAC-alpha serine/threonine-protein kinase <=> AKT1_phosphate-phosphate complex + PPP2CA

Function
Phosphorylates and activates not only PKB/AKT, but also PKA, PKC-zeta, RPS6KA1 and RPS6KB1. May play a general role in signaling processes and in development. Isoform 3 is catalytically inactive